# UBE2L5
Type: protein
Organism: Homo sapiens
Identifier: A0A1B0GUS4
Protein name: Ubiquitin-conjugating enzyme E2 L5

Curated causal relations that act on it:
Ub:E1 (UBA1 substrate) (complex: UBA1, Ubiquitin) up-regulates the activity of UBE2L5 by ubiquitination.
  Evidence (PMID 34199813; Homo sapiens): The ubiquitination process is mediated sequentially by three classes of enzymes consisting of a Ub-activating enzyme E1, a Ub-conjugating enzyme E2, and a Ub ligase E3. Ub is first activated by E1 in an adenosine 5′-triphosphate (ATP)-dependent manner t

Ub:E1 (UBA6 substrate) (complex: UBA6, Ubiquitin) up-regulates the activity of UBE2L5 by ubiquitination.
  Evidence (PMID 34199813; Homo sapiens): The ubiquitination process is mediated sequentially by three classes of enzymes consisting of a Ub-activating enzyme E1, a Ub-conjugating enzyme E2, and a Ub ligase E3. Ub is first activated by E1 in an adenosine 5′-triphosphate (ATP)-dependent manner t